Organism: Diutina rugosa (Yeast) (Candida rugosa)

Sub-pathway: UMP from orotate
Step 2 of 2: Orotidine 5'-phosphate decarboxylase, gene URA3, UniProt Q9HFN9, EC 4.1.1.23
  orotidine 5'-phosphate + H(+) = UMP + CO2 [RHEA:11596]

Pathway: UMP biosynthesis via de novo pathway (pyrimidine metabolism) in Diutina rugosa (Yeast) (Candida rugosa).
